EC 3.5.2.6: beta-lactamase (BRENDA) (part 4 of 44)
Reaction: A beta-lactam + H2O = a substituted beta-amino acid

Reaction and mechanism:
- a beta-lactam + H2O = a substituted beta-amino acid (2-step mechanism: in the first step, the catalytic Ser64 attacks the carbonyl carbon of the beta-lactam ring, forming an acyl intermediate, in the second step, a deacylating water hydrolyzes the ester bond to regenerate the enzyme and the reaction product, hydrolyzed antibiotic); Escherichia coli [Trehan 2001]
- a beta-lactam + H2O = a substituted beta-amino acid (Arg234 is involved in catalysis); Pseudomonas aeruginosa [Lim 2001]
- a beta-lactam + H2O = a substituted beta-amino acid (Glu166 is important for catalysis, mechanism); Bacillus licheniformis [Fonze 2002]
- a beta-lactam + H2O = a substituted beta-amino acid (VIM-2 catalytic Cys221, located in the Cys site, shows a high tendency to be strongly oxidized becoming a cysteinesulfonic residue, active site structure, overview); Pseudomonas aeruginosa [Garcia-Saez 2008]
- a beta-lactam + H2O = a substituted beta-amino acid (active site, Asp120 is important for catalysis, as well as substrate and Zn2+ binding); Stenotrophomonas maltophilia [Garrity 2004]
- a beta-lactam + H2O = a substituted beta-amino acid (catalytic mechanism of enzyme class D, unique in comparison with classes A and C, active site structure with elements S-X-X-K, S-X-N, and K-T/S-G); Pseudomonas aeruginosa [Paetzel 2000]
- a beta-lactam + H2O = a substituted beta-amino acid (enzyme-ligand interaction-structure, computational analysis, residues K67, N152, Y150, and K315 are involved in substrate binding, tetrahedral intermediate); Enterobacter cloacae [Curley 2000]
- a beta-lactam + H2O = a substituted beta-amino acid (overall mechanism for beta-lactamase-inhibitor reaction, Quantum mechanical/molecular mechanical calculations and Raman spectral analysis, overview); Acinetobacter baumannii [Che 2014]
- a beta-lactam + H2O = a substituted beta-amino acid (overall mechanism for beta-lactamase-inhibitor reaction, Quantum mechanical/molecular mechanical calculations and Raman spectral analysis, overview. The protonation of the zeta-nitrogen leads to a barrierless decarboxylation of the lysine carbamate); Escherichia coli [Che 2014]
- a beta-lactam + H2O = a substituted beta-amino acid (reaction and kinetic mechanism); Enterobacter cloacae [Kumar 2004]
- a beta-lactam + H2O = a substituted beta-amino acid (reaction mechanism, Lys70 is involved in catalysis, active site structure); Escherichia coli [Sun 2003]

Natural substrates and products:
- a VIM-2 enzyme inserted in integron In58, in an isolate from a female cystic fibrosis patient, is resistant to all antimicrobial agents tested except colistin, overview; Pseudomonas aeruginosa [Cardoso 2008]
- antibiotic resistance rates and mechanisms of beta-lactam and aminoglycoside resistance, e.g. against ticarcillin, among human isolates of Pseudomonas aeruginosa isolated in the extra-hospital setting, MIC values of diverse beta-lactam antibiotics, resistance mechanisms, overview; Pseudomonas aeruginosa [Dubois 2008]
- antibiotic sensitivity of recombinant wild-type and mutant blaSHV-14, overview; Klebsiella pneumoniae, Klebsiella pneumoniae MTCC 3384 [Kumar 2018]
- carbapenem resistance screening of diverse clinical strains by a 2-mercaptopropionic acid inhibition test method, determination of MIC values, overview; Pseudomonas aeruginosa [Tsuchimochi 2008]
- cephalosporins bearing oximino side chains are resistant to hydrolysis by class C enzymes, the side chain is necessary but not sufficent for production of resistance, it must be combinated with the dihydrothiazine ring; Enterobacter cloacae, Enterobacter cloacae P99, Enterobacter cloacae GC1 [Kumar 2004]
- determination of MIC values of SHV-1 for several antibiotics, overview; Pseudomonas aeruginosa [Kalai Blagui 2008b]
- enzyme MacQ has the bifunctional capacity to degrade both N-acylhomoserine lactone (N-acylhomoserine lactone acylase, EC 3.5.1.97) and beta-lactam antibiotics by deacylation activity. MacQ is able to inactivate a variety of beta-lactams, including penicillin derivatives (penicillin G, ampicillin, amoxicillin, and carbenicillin) and cephalosporin derivatives (cephalexin and cefadroxil); Acidovorax sp. MR-S7 [Kusada 2017]
- enzyme hydrolyses all tested penicillins, cephalosporins and carbapenems with the exception of aztreonam; Pseudomonas putida [Koh 2008]
- expression of the ampC gene of HLHK5 is regulated by its ampR gene, which acts as a repressor; Laribacter hongkongensis [Lau 2005]
- genetic variants of beta-lactamases cause resistance to antibiotics cefepime and/or ceftazidime, overview; Pseudomonas aeruginosa [David 2008]
- hydrolytic activities of two metagenome-derived family VIII carboxylesterases (EstSRT1 and EstU1) toward diverse esters and beta-lactam antibiotics, overview. Although EstSRT1 and EstU1 exhibit similar activities toward the hydrolysis of ester substrates, their activities toward beta-lactam antibiotics differ. EstU1 hydrolyzes first-generation cephalosporins, whereas EstSRT1 has activity toward first-, third-, and fourth-generation cephalosporins; uncultured bacterium [Cha 2016]
- inducible enzyme; Yersinia bercovieri [Schiefer 2005]
- no induction by imipenem and cefoxitin; Acinetobacter baumannii [Heritier 2005]
- noninducible; Acinetobacter pittii [Beceiro 2004]
- occurrence and mechanisms of amikacin resistance and its association with beta-lactamases in Pseudomonas aeruginosa, a Korean nationwide study, gene blaOXA-10 is involved in amikain resistance, overview; Pseudomonas aeruginosa [Kim 2008]
- production of beta-lactamases is the main mechanism of resistance to beta-lactams in Gram-negative bacteria, the phenomenon of continuing suppression of bacterial growth after removal of beta-lactamase inhibitors is termed post-beta-lactamase inhibitor effect, PLIE. EDTA combined with carbapenems produces a significant PLIE on VIM-MBL-positive Pseudomonas aeruginosa strains; Pseudomonas aeruginosa [Bedenic 2008]
- readily hydrolyzes carbapenems; Aeromonas veronii bv. sobria [Sharma 2008]
- resistance to antibiotics of recombinant His-tagged wild-type and mutant enzymes expressed in Escherichia coli strain CS109, overview; Klebsiella pneumoniae, Klebsiella pneumoniae NDM-7 [Kumar 2019]
- screening for beta-lactamase genes in clincal isolates using Etest MBL screening test, The blaVIM-13-producing isolate shows resistance to all beta-lactams, except aztreonam, gentamicin, tobramycin, and ciprofloxacin, VIM-13 confers slightly higher levels of resistance to piperacillin and lower levels of resistance to ceftazidime and cefepime than VIM-1, MIC values, overview; Pseudomonas aeruginosa [Juan 2008]
- screening for strains expressing IMP-15 beta-lactamases in clinical human isolates from a Mexican tertiary-care hospital, overview; Pseudomonas aeruginosa [Garza-Ramos 2008]
- screening for strains expressing VIM-1, and other beta-lactamases in clinical human isolates from a Mexican tertiary-care hospital, overview; Pseudomonas aeruginosa [Garza-Ramos 2008]
- substrate specificity in vivo with different enzymes genotypes, overview; Escherichia coli [Rezai 2015]
- substrate specificity in vivo, overview; Citrobacter braakii, Enterobacter cloacae [Porres-Osante 2015]
- substrate specificity in vivo, overview. Aztreonam and cefepime are poor substrates; Enterobacter cloacae [Porres-Osante 2015]
- substrate specificity in vivo, overview. Cefepime and cefotaxime are poor substrates; Citrobacter freundii [Porres-Osante 2015]
- substrate specificity in vivo, overview. Cefepime is a poor substrate; Citrobacter freundii, Citrobacter braakii [Porres-Osante 2015]
- substrate specificity in vivo, overview. Cefotaxime and cefepime are poor substrates; Citrobacter freundii, Enterobacter cloacae [Porres-Osante 2015]
- substrate specificity in vivo, overview. Cefotaxime is a poor enzyme; Enterobacter cloacae [Porres-Osante 2015]
- susceptibility and enzymatic activity of metallo-beta-lactamases in Pseudomonas aeruginosa-producing metallo-beta-lactamases, overview; Pseudomonas aeruginosa [Takeda 2008]
- the IMP-9 variant of metallo-beta-lactamases show a broad spectrum antibiotic resistance resulting in an out break in 2005-2007 in China, multidrug-resistant profile of IMP-9 MBL variants, overview; Pseudomonas aeruginosa [Chao 2008]
- the Pseudomonas aeruginosa strain that contains the mobile metallo-beta-lactamase gene, designated blaVIM-7, located on a plasmid (p07-406), is resistant to all tested antimicrobials except polymyxin B causing an outbreak of infections in Houston, USA, overview; Pseudomonas aeruginosa [Li 2008]
- the enzyme hydrolyses all beta-lactam antibiotics tested, except for the monobactam aztreonam and the penicillin piperacillin; Aliivibrio salmonicida [Kristiansen 2015]
- the enzyme hydrolyzes penicillins, cephalothin, and the expanded-spectrum cephalosporins cefepime and moxalactam; Klebsiella pneumoniae, Klebsiella pneumoniae NU2936 [Oguri 2014]
- a beta-lactam + H2O -> a substituted beta-amino acid; Pseudomonas putida, Enterobacter cloacae, Pseudomonas aeruginosa, Serratia marcescens, Klebsiella pneumoniae, Acinetobacter sp., uncultured bacterium [Koh 2008, Picao 2008, Cha 2016]
- amikacin + H2O -> ?; Escherichia coli, Klebsiella pneumoniae, Salmonella sp. [Rezai 2015, Banerjee 2019, Wei 2015]
- amoxicillin + H2O -> (2R,4S)-2-[(R)-[[(2R)-2-amino-2-(4-hydroxyphenyl)acetyl]amino](carboxy)methyl]-5,5-dimethyl-1,3-thiazolidine-4-carboxylic acid; Klebsiella pneumoniae, Klebsiella pneumoniae MTCC 3384, Klebsiella pneumoniae NDM-7, Escherichia coli, Salmonella sp. [Kumar 2018, Kumar 2019, Banerjee 2019]
- amoxicillin + H2O -> (2R,4S)-2-[[[(2R)-2-amino-2-(4-hydroxyphenyl)acetyl]amino](carboxy)methyl]-5,5-dimethyl-1,3-thiazolidine-4-carboxylic acid; Mycobacteroides abscessus, Mycobacteroides abscessus CIP 104536, Acidovorax sp. MR-S7 [Dubee 2015, Kusada 2017]
- ampicilin + H2O -> (2R,4S)-2-[(R)-[[(2R)-2-amino-2-phenylacetyl]amino](carboxy)methyl]-5,5-dimethyl-1,3-thiazolidine-4-carboxylic acid; Klebsiella pneumoniae [Kumar 2019]
- ampicillin + H2O -> (2R,4S)-2-[(R)-[[(2R)-2-amino-2-phenylacetyl]amino](carboxy)methyl]-5,5-dimethyl-1,3-thiazolidine-4-carboxylic acid; Morganella morganii, Morganella morganii 1510, Escherichia coli, Bacillus cereus, Bacillus cereus 569/H/9, Escherichia coli DH5-alpha, Acidovorax sp. MR-S7, Klebsiella pneumoniae, Klebsiella pneumoniae MTCC 3384, Salmonella sp., Citrobacter freundii, Citrobacter braakii, Enterobacter cloacae, Mycolicibacterium smegmatis, Mycolicibacterium smegmatis ATCC 700084, Mycolicibacterium smegmatis mc(2)155 [Fujii-Kuriyama 1977, Ben-Mahrez 1999, Guo 1999, Lin 1998, Papp-Wallace 2014, Kusada 2017, Kumar 2018, Banerjee 2019, Porres-Osante 2015, Bansal 2017]
- aztreonam + H2O -> [(1S,2S)-1-[[(2Z)-2-(2-azaniumyl-1,3-thiazol-4-yl)-2- [[(2-carboxypropan-2-yl)oxy]imino]acetyl]amino]-1-carboxypropan-2-yl]sulfamate; Citrobacter freundii, Citrobacter braakii, Enterobacter cloacae [Porres-Osante 2015]
- aztreonam + H2O -> [(1S,2S)-1-[[(2Z)-2-(2-azaniumyl-1,3-thiazol-4-yl)-2-[[(2-carboxypropan-2-yl)oxy]imino]acetyl]amino]-1-carboxypropan-2-yl]sulfamate; Mycobacteroides abscessus, Mycobacteroides abscessus CIP 104536 [Dubee 2015]
- benzylpenicillin + H2O -> (2R,4S)-2-[(R)-carboxy(2-phenylacetamido)methyl]-5,5-dimethyl-1,3-thiazolidine-4-carboxylic acid; Cupriavidus necator, Morganella morganii, Morganella morganii GN5407, Morganella morganii 1510, Escherichia coli [Sebo 1987, Toda 1981, Fujii-Kuriyama 1977, Ben-Mahrez 1999]
- benzylpenicillin + H2O -> (2R,4S)-2-[(R)-carboxy(2-phenylacetamido)methyl]-5,5-dimethyl-1,3-thiazolidine-4-carboxylic acid (the enzyme catalyzes the hydrolysis of the C-N bond of the beta-lactam ring); Acinetobacter baumannii [Yamaguchi 2015]
- biapenem + H2O -> (4R,5S)-5-[(1S,2R)-1-carboxy-2-hydroxypropyl]-3-[(6,7-dihydro-5H-pyrazolo[1,2-a][1,2,4]triazol-4-ium-6-yl)sulfanyl]-4-methyl-4,5-dihydro-1H-pyrrole-2-carboxylate (activity in resistant strains); Pseudomonas aeruginosa [Tsuchimochi 2008]
- carbapenem + H2O -> [(2R)-2,3-dihydro-1H-pyrrol-2-yl]acetic acid; Pseudomonas aeruginosa, Escherichia coli, Klebsiella pneumoniae, Klebsiella pneumoniae NDM-7 [Garcia-Saez 2008, Rezai 2015, Kumar 2019]
- carbenicillin + H2O -> (2R,4S)-2-((R)-carboxy[2-carboxy(phenyl)acetamido]methyl)-5,5-dimethyl-1,3-thiazolidine-4-carboxylic acid; Acidovorax sp. MR-S7 [Kusada 2017]
- cefadroxil + H2O -> (2R)-2-[((R)-([(2R)-2-amino-2-(4-hydroxyphenyl)acetyl]amino)carboxy)methyl]-5-methyl-3,6-dihydro-2H-1,3-thiazine-4-carboxylic acid; Acidovorax sp. MR-S7 [Kusada 2017]
- cefalotin + H2O -> (2R)-5-[(acetyloxy)methyl]-2-[(R)-carboxy[2-(thiophen-2-yl)acetamido]methyl]-3,6-dihydro-2H-1,3-thiazine-4-carboxylic acid; Mycobacteroides abscessus, Mycobacteroides abscessus CIP 104536 [Dubee 2015]
- cefamandole + H2O -> (2R)-2-[(R)-carboxy[[(2R)-2-hydroxy-2-phenylacetyl]amino]methyl]-5-[[(1-methyl-1H-tetrazol-5-yl)sulfanyl]methyl]-3,6-dihydro-2H-1,3-thiazine-4-carboxylic acid; Mycobacteroides abscessus, Mycobacteroides abscessus CIP 104536 [Dubee 2015]
- cefamandole + H2O -> (2R)-2-[(R)-carboxy{[(2R)-2-hydroxy-2-phenylacetyl]amino}methyl]-5-{[(1-methyl-1H-tetrazol-5-yl)sulfanyl]methyl}-3,6-dihydro-2H-1,3-thiazine-4-carboxylic acid; Morganella morganii [Toda 1981]
- cefazolin + H2O -> (2R)-2-[(R)-carboxy[(1H-tetrazol-1-ylacetyl)amino]methyl]-5-[[(5-methyl-1,3,4-thiadiazol-2-yl)sulfanyl]methyl]-3,6-dihydro-2H-1,3-thiazine-4-carboxylic acid; Morganella morganii, Pseudomonas aeruginosa, Pseudomonas aeruginosa Dalgleish, Pseudomonas aeruginosa GN10362, Citrobacter freundii [Toda 1981, Murata 1981, Tajima 1980]
- cefepime + H2O -> (2R)-2-[(R)-[[(2Z)-2-(2-amino-1,3-thiazol-4-yl)-2-(methoxyimino)acetyl]amino](carboxy)methyl]-5-[(1-methylpyrrolidin-1-ium-1-yl)methyl]-3,6-dihydro-2H-1,3-thiazine-4-carboxylate; Citrobacter braakii, Enterobacter cloacae [Porres-Osante 2015]
- cefepime + H2O -> (2R)-2-[(R)-[[(2Z)-2-(2-amino-1,3-thiazol-4-yl)-2-(methoxyimino)acetyl]amino](carboxy)methyl]-5-[(1-methylpyrrolidinium-1-yl)methyl]-3,6-dihydro-2H-1,3-thiazine-4-carboxylate; Escherichia coli [Rezai 2015]
- cefepime + H2O -> ?; Klebsiella pneumoniae, Klebsiella pneumoniae NU2936 [Oguri 2014]
- cefixime + H2O -> ?; Escherichia coli [Rezai 2015]
- cefoperazone + H2O -> (2R)-2-[(R)-carboxy([(2S)-2-[(4-ethyl-2,3-dioxopiperazine-1-carbonyl)amino]-2-(4-hydroxyphenyl)acetyl]amino)methyl]-5-([(1-methyl-1H-tetrazol-5-yl)sulfanyl]methyl)-3,6-dihydro-2H-1,3-thiazine-4-carboxylic acid; Klebsiella pneumoniae [Kumar 2018]
- cefoperazone + H2O -> (2R)-2-[(R)-carboxy{[(2S)-2-[(4-ethyl-2,3-dioxopiperazine-1-carbonyl)amino]-2-(4-hydroxyphenyl)acetyl]amino}methyl]-5-{[(1-methyl-1H-tetrazol-5-yl)sulfanyl]methyl}-3,6-dihydro-2H-1,3-thiazine-4-carboxylic acid; Pseudomonas aeruginosa, Pseudomonas aeruginosa Dalgleish, Pseudomonas aeruginosa GN10362 [Murata 1981]
- cefotaxime + H2O -> (2R)-5-[(acetyloxy)methyl]-2-[(R)-[[(2E)-2-(2-amino-1,3-thiazol-4-yl)-2-(methoxyimino)acetyl]amino](carboxy)methyl]-3,6-dihydro-2H-1,3-thiazine-4-carboxylic acid; Escherichia coli, Klebsiella pneumoniae, Klebsiella pneumoniae MTCC 3384, Salmonella sp., Citrobacter freundii, Citrobacter braakii, Enterobacter cloacae [Rezai 2015, Kumar 2018, Banerjee 2019, Porres-Osante 2015]
- cefotiam + H2O -> (2R)-2-[(R)-[2-(2-amino-1,3-thiazol-4-yl)acetamido](carboxy)methyl]-5-[({1-[2-(dimethylamino)ethyl]-1H-tetrazol-5-yl}sulfanyl)methyl]-3,6-dihydro-2H-1,3-thiazine-4-carboxylic acid; Morganella morganii [Toda 1981]
- cefoxitin + H2O -> (2R)-5-[(carbamoyloxy)methyl]-2-[(S)-carboxy(methoxy)[2-(thiophen-2-yl)acetamido]methyl]-3,6-dihydro-2H-1,3-thiazine-4-carboxylic acid; Mycobacteroides abscessus, Citrobacter freundii, Citrobacter braakii, Enterobacter cloacae [Dubee 2015, Porres-Osante 2015]
- ceftaxidime + H2O -> (2R)-2-[(R)-([(2Z)-2-(2-amino-1,3-thiazol-4-yl)-2-([(2-carboxypropan-2-yl)oxy]imino)acetyl]amino)(carboxy)methyl]-5-[(pyridin-1-ium-1-yl)methyl]-3,6-dihydro-2H-1,3-thiazine-4-carboxylate; Citrobacter freundii, Citrobacter braakii, Enterobacter cloacae [Porres-Osante 2015]
- ceftazidime + H2O -> (2R)-2-[(R)-[[(2Z)-2-(2-amino-1,3-thiazol-4-yl)-2-[[(2-carboxypropan-2-yl)oxy]imino]acetyl]amino](carboxy)methyl]-5-[(pyridin-1-ium-1-yl)methyl]-3,6-dihydro-2H-1,3-thiazine-4-carboxylate; Mycobacteroides abscessus [Dubee 2015]
- ceftazidime + H2O -> ?; Escherichia coli, Klebsiella pneumoniae, Salmonella sp. [Rezai 2015, Kumar 2018, Banerjee 2019]
- ceftizoxime + H2O -> ?; Escherichia coli [Rezai 2015]
- ceftriaxone + H2O -> (2R)-2-[(R)-[[(2Z)-2-(2-amino-1,3-thiazol-4-yl)-2-(methoxyimino)acetyl]amino](carboxy)methyl]-5-[[(2-methyl-5,6-dioxo-1,2,5,6-tetrahydro-1,2,4-triazin-3-yl)sulfanyl]methyl]-3,6-dihydro-2H-1,3-thiazine-4-carboxylic acid; Mycobacteroides abscessus [Dubee 2015]
- ceftriaxone + H2O -> ?; Escherichia coli, Klebsiella pneumoniae, Salmonella sp. [Rezai 2015, Banerjee 2019]
- cefuroxime + H2O -> (2R)-5-[(carbamoyloxy)methyl]-2-[(R)-carboxy[[(2Z)-2-(furan-2-yl)-2-(methoxyimino)acetyl]amino]methyl]-3,6-dihydro-2H-1,3-thiazine-4-carboxylic acid; Mycobacteroides abscessus [Dubee 2015]
- cephalexin + H2O -> (2R)-2-[(R)-[[(2R)-2-amino-2-phenylacetyl]amino](carboxy)methyl]-5-methyl-3,6-dihydro-2H-1,3-thiazine-4-carboxylic acid; Morganella morganii, Morganella morganii GN5407, Pseudomonas aeruginosa, Pseudomonas aeruginosa Dalgleish, Pseudomonas aeruginosa GN10362 [Toda 1981, Murata 1981]
- cephalexin + H2O -> ?; Acidovorax sp. MR-S7 [Kusada 2017]
- cephaloridine + H2O -> (2R)-2-[(R)-carboxy[(thiophen-2-ylacetyl)amino]methyl]-5-(pyridinium-1-ylmethyl)-3,6-dihydro-2H-1,3-thiazine-4-carboxylate; Morganella morganii, Morganella morganii GN5407, Pseudomonas aeruginosa, Pseudomonas aeruginosa Dalgleish, Pseudomonas aeruginosa GN10362, Citrobacter freundii, Citrobacter freundii GN7391, Morganella morganii 1510 [Toda 1981, Murata 1981, Tajima 1980, Fujii-Kuriyama 1977]
- cephalosporin + H2O -> ? (the enzyme is responsible for the resistance to extended spectrum cephalosporins); Escherichia coli, Salmonella enterica [Liebana 2004]
- cephalothin + H2O -> (2R)-5-[(acetyloxy)methyl]-2-[(R)-carboxy[(thiophen-2-ylacetyl)amino]methyl]-3,6-dihydro-2H-1,3-thiazine-4-carboxylic acid; Morganella morganii, Morganella morganii GN5407, Pseudomonas aeruginosa, Pseudomonas aeruginosa Dalgleish, Pseudomonas aeruginosa GN10362 [Toda 1981, Murata 1981]
- cephalothin + H2O -> (2R)-5-[(acetyloxy)methyl]-2-[(R)-carboxy[2-(thiophen-2-yl)acetamido]methyl]-3,6-dihydro-2H-1,3-thiazine-4-carboxylic acid; Klebsiella pneumoniae [Kumar 2018, Kumar 2019]
- cephalothin + H2O -> ?; Klebsiella pneumoniae, Klebsiella pneumoniae NU2936 [Oguri 2014]
- ciprofloxacin + H2O -> ?; Escherichia coli [Rezai 2015]
- colistin + H2O -> ?; Escherichia coli [Rezai 2015]
- doripenem + H2O -> (4R,5S)-5-[(1S,2R)-1-carboxy-2-hydroxypropyl]-4-methyl-3-(((3S,5S)-5-[(sulfamoylamino)methyl]pyrrolidin-3-yl)sulfanyl)-4,5-dihydro-1H-pyrrole-2-carboxylic acid; Klebsiella pneumoniae [Kumar 2019]
- doripenem + H2O -> (4R,5S)-5-[(1S,2R)-1-carboxy-2-hydroxypropyl]-4-methyl-3-([(3S,5S)-5-[(sulfamoylamino)methyl]pyrrolidin-3-yl]sulfanyl)-4,5-dihydro-1H-pyrrole-2-carboxylic acid; Pseudomonas aeruginosa [Stewart 2015]
- ertapenem + H2O -> (4R,5S)-5-[(1S,2R)-1-carboxy-2-hydroxypropyl]-3-([(3S,5S)-5-[(3-carboxyphenyl)carbamoyl]pyrrolidin-3-yl]sulfanyl)-4-methyl-4,5-dihydro-1H-pyrrole-2-carboxylic acid; Pseudomonas aeruginosa [Stewart 2015]
- gentamicin + H2O -> ?; Escherichia coli [Rezai 2015]
- imipenem + H2O -> (5R)-3-[[2-(carbonoimidoylamino)ethyl]sulfanyl]-5-[(1S,2R)-1-carboxy-2-hydroxypropyl]-4,5-dihydro-1H-pyrrole-2-carboxylic acid; Escherichia coli, Klebsiella pneumoniae [Rezai 2015, Kumar 2018, Kumar 2019, Wei 2015]
- imipenem + H2O -> (5R)-5-[(1S,2R)-1-carboxy-2-hydroxypropyl]-3-([2-[(iminomethyl)amino]ethyl]sulfanyl)-4,5-dihydro-1H-pyrrole-2-carboxylic acid; Mycobacteroides abscessus [Dubee 2015]
- imipenem + H2O -> (5R)-5-[(1S,2R)-1-carboxy-2-hydroxypropyl]-3-([2-[(iminomethyl)amino]ethyl]sulfanyl)-4,5-dihydro-1H-pyrrole-2-carboxylic acid (the enzyme catalyzes the hydrolysis of the C-N bond of the beta-lactam ring); Acinetobacter baumannii [Yamaguchi 2015]
- imipenem + H2O -> (5R)-5-[(1S,2R)-1-carboxy-2-hydroxypropyl]-3-({2-[(iminomethyl)amino]ethyl}sulfanyl)-4,5-dihydro-1H-pyrrole-2-carboxylic acid; Pseudomonas aeruginosa [Takeda 2008]
- imipenem + H2O -> (5R)-5-[(1S,2R)-1-carboxy-2-hydroxypropyl]-3-({2-[(iminomethyl)amino]ethyl}sulfanyl)-4,5-dihydro-1H-pyrrole-2-carboxylic acid (activity in resistant strains); Pseudomonas aeruginosa [Tsuchimochi 2008]
- imipenem + H2O -> (5R)-5-[(1S,2R)-1-carboxy-2-hydroxypropyl]-3-({2-[(iminomethyl)amino]ethyl}sulfanyl)-4,5-dihydro-1H-pyrrole-2-carboxylic acid (the enzyme shows carbapenemase activity, e.g. against the carbapenem antibiotics meropenem and imipenem used in treatment of Pseudomonas aeruginosa infection, and contributes to resistance to anti-pseudomonal agents, overview); Pseudomonas aeruginosa [Edalucci 2008]
- meropenem + H2O -> (4R,5S)-5-[(1S,2R)-1-carboxy-2-hydroxypropyl]-3-[[(3S,5S)-5-(dimethylcarbamoyl)pyrrolidin-3-yl]sulfanyl]-4-methyl-4,5-dihydro-1H-pyrrole-2-carboxylic acid; Pseudomonas aeruginosa, Mycobacteroides abscessus, Mycobacteroides abscessus CIP 104536, Escherichia coli, Klebsiella pneumoniae, Serratia marcescens [Stewart 2015, Dubee 2015, Rezai 2015, Kumar 2018, Kumar 2019, Gangadharappa 2019]
- meropenem + H2O -> (4R,5S)-5-[(1S,2R)-1-carboxy-2-hydroxypropyl]-3-{[(3S,5S)-5-(dimethylcarbamoyl)pyrrolidin-3-yl]sulfanyl}-4-methyl-4,5-dihydro-1H-pyrrole-2-carboxylic acid (activity in resistant strains); Pseudomonas aeruginosa [Tsuchimochi 2008]
- meropenem + H2O -> (4R,5S)-5-[(1S,2R)-1-carboxy-2-hydroxypropyl]-3-{[(3S,5S)-5-(dimethylcarbamoyl)pyrrolidin-3-yl]sulfanyl}-4-methyl-4,5-dihydro-1H-pyrrole-2-carboxylic acid (the enzyme shows carbapenemase activity, e.g. against the carbapenem antibiotics meropenem and imipenem used in treatment of Pseudomonas aeruginosa infection, and contributes to resistance to anti-pseudomonal agents, overview); Pseudomonas aeruginosa [Edalucci 2008]
- moxalactam + H2O -> ?; Klebsiella pneumoniae, Klebsiella pneumoniae NU2936 [Oguri 2014]
- nitrocefin + H2O -> (2R)-2-((R)-carboxy[2-(thiophen-2-yl)acetamido]methyl)-5-[(E)-2-(2,4-dinitrophenyl)ethenyl]-3,6-dihydro-2H-1,3-thiazine-4-carboxylic acid; Klebsiella pneumoniae [Kumar 2018]
- nitrocefin + H2O -> (2R)-2-[(R)-carboxy[2-(thiophen-2-yl)acetamido]methyl]-5-[(E)-2-(2,4-dinitrophenyl)ethenyl]-3,6-dihydro-2H-1,3-thiazine-4-carboxylic acid; Mycobacteroides abscessus [Dubee 2015]
- penicillin G + H2O -> (2R,4S)-2-[(R)-carboxy[(phenylacetyl)amino]methyl]-5,5-dimethyl-1,3-thiazolidine-4-carboxylic acid; Acidovorax sp. MR-S7, Klebsiella pneumoniae, Klebsiella pneumoniae MTCC 3384, Klebsiella pneumoniae NDM-7, Mycolicibacterium smegmatis [Kusada 2017, Kumar 2018, Kumar 2019, Bansal 2017]
- piperacillin + H2O -> (2R,4S)-2-[(R)-carboxy([(2R)-2-[(4-ethyl-2,3-dioxopiperazine-1-carbonyl)amino]-2-phenylacetyl]amino)methyl]-5,5-dimethyl-1,3-thiazolidine-4-carboxylic acid; Escherichia coli, Klebsiella pneumoniae [Rezai 2015, Kumar 2018]

References:
[Sebo 1987] Sebo, P.; Stastna, J. Identification of an inducible penicillinase of the lithoautotrophic hydrogen-oxidizing bacterium Alcaligenes eutrophus (1987), Folia Microbiol. (Praha), 32, 376-381.
[Toda 1981] Toda, M.; Inoue, M.; Mitsuhashi, S. Properties of cephalosporinase from Proteus morganii (1981), J. Antibiot., 11, 1469-1475.
[Murata 1981] Murata, T.; Minami, S.; Yasuda, K.; Iyobe, S.; Inoue, M.; Mitsuhashi, S. Purification and properties of cephalosporinase from Pseudomonas aeruginosa (1981), J. Antibiot., 9, 1164-1170.
[Tajima 1980] Tajima, M.; Takenouchi, Y.; Sugawara, S.; Inoue, M.; Mitsuhashi, S. Purification and properties of chromosomally mediated beta-lactamase from Citrobacter freundii GN7391 (1980), J. Gen. Microbiol., 121, 449-456.
[Fujii-Kuriyama 1977] Fujii-Kuriyama, Y.; Yamamoto, M.; Sugawara, S. Purification and properties of beta-lactamase from Proteus morganii (1977), J. Bacteriol., 131, 726-734.
[Ben-Mahrez 1999] Ben-Mahrez, K.; Limam, F.; Bellaaj, A.; Rejiba, S.; Ben-Hamouda, T.; Alfeddy, N.; Belhadj, C.; Belhadj, O. Purification and biochemical properties of beta-lactamase from Escherichia coli (1999), J. Toxicol. Toxin Rev., 18, 221-228.
[Guo 1999] Guo, F.; Huynh, J.; Dmitrienko, G.I.; Viswanatha, T.; Clarke, A.J. The role of the non-conserved residue at position 104 of class A beta-lactamases in susceptibility to mechanism-based inhibitors (1999), Biochim. Biophys. Acta, 1431, 132-147.
[Lin 1998] Lin, S.; Thomas, M.; Shlaes, D.M.; Rudin, S.D.; Knox, J.R.; Anderson, V.; Bonomo, R.A. Kinetic analysis of an inhibitor-resistant variant of the OHIO-1 beta-lactamase, an SHV-family class A enzyme (1998), Biochem. J., 333, 395-400.
[Lim 2001] Lim, D.; Sanschagrin, F.; Passmore, L.; De Castro, L.; Levesque, R.C.; Strynadka, N.C. Insights into the molecular basis for the carbenicillinase activity of PSE-4 beta-lactamase from crystallographic and kinetic studies (2001), Biochemistry, 40, 395-402.
[Trehan 2001] Trehan, I.; Beadle, B.M.; Shoichet, B.K. Inhibition of AmpC beta-lactamase through a destabilizing interaction in the active site (2001), Biochemistry, 40, 7992-7999.
[Fonze 2002] Fonze, E.; Vanhove, M.; Dive, G.; Sauvage, E.; Frere, J.M.; Charlier, P. Crystal structures of the Bacillus licheniformis BS3 class A beta-lactamase and of the acyl-enzyme adduct formed with cefoxitin (2002), Biochemistry, 41, 1877-1885.
[Kumar 2004] Kumar, S.; Adediran, S.A.; Nukaga, M.; Pratt, R.F. Kinetics of turnover of cefotaxime by the Enterobacter cloacae P99 and GCl beta-lactamases: two free enzyme forms of the P99 beta-lactamase detected by a combination of pre- and post-steady state kinetics (2004), Biochemistry, 43, 2664-2672.
[Curley 2000] Curley, K.; Pratt, R.F. The oxyanion hole in serine beta-lactamase catalysis: interactions of thiono substrates with the active site (2000), Bioorg. Chem., 28, 338-356.
[Garrity 2004] Garrity, J.D.; Carenbauer, A.L.; Herron, L.R.; Crowder, M.W. Metal binding Asp-120 in metallo-beta-lactamase L1 from Stenotrophomonas maltophilia plays a crucial role in catalysis (2004), J. Biol. Chem., 279, 920-927.
[Paetzel 2000] Paetzel, M.; Danel, F.; de Castro, L.; Mosimann, S.C.; Page, M.G.; Strynadka, N.C. Crystal structure of the class D beta-lactamase OXA-10 (2000), Nat. Struct. Biol., 7, 918-925.
[Sun 2003] Sun, T.; Nukaga, M.; Mayama, K.; Braswell, E.H.; Knox, J.R. Comparison of beta-lactamases of classes A and D: 1.5-A crystallographic structure of the class D OXA-1 oxacillinase (2003), Protein Sci., 12, 82-91.
[Beceiro 2004] Beceiro, A.; Dominguez, L.; Ribera, A.; Vila, J.; Molina, F.; Villanueva, R.; Eiros, J.M.; Bou, G. Molecular characterization of the gene encoding a new AmpC beta-lactamase in a clinical strain of acinetobacter genomic species 3 (2004), Antimicrob. Agents Chemother., 48, 1374-1378.
[Lau 2005] Lau, S.K.; Ho, P.L.; Li, M.W.; Tsoi, H.W.; Yung, R.W.; Woo, P.C.; Yuen, K.Y. Cloning and characterization of a chromosomal class C beta-lactamase and its regulatory gene in Laribacter hongkongensis (2005), Antimicrob. Agents Chemother., 49, 1957-1964.
[Heritier 2005] Heritier, C.; Poirel, L.; Fournier, P.E.; Claverie, J.M.; Raoult, D.; Nordmann, P. Characterization of the naturally occurring oxacillinase of Acinetobacter baumannii (2005), Antimicrob. Agents Chemother., 49, 4174-4179.
[Schiefer 2005] Schiefer, A.M.; Wiegand, I.; Sherwood, K.J.; Wiedemann, B.; Stock, I. Biochemical and genetic characterization of the beta-lactamases of Y. aldovae, Y. bercovieri, Y. frederiksenii and "Y. ruckeri" strains (2005), Int. J. Antimicrob. Agents, 25, 496-500.
[Liebana 2004] Liebana, E.; Gibbs, M.; Clouting, C.; Barker, L.; Clifton-Hadley, F.A.; Pleydell, E.; Abdalhamid, B.; Hanson, N.D.; Martin, L.; Poppe, C.; Davies, R.H. Characterization of beta-lactamases responsible for resistance to extended-spectrum cephalosporins in Escherichia coli and Salmonella enterica strains from food-producing animals in the United Kingdom (2004), Microb. Drug Resist., 10, 1-9.
[Garza-Ramos 2008] Garza-Ramos, U.; Morfin-Otero, R.; Sader, H.S.; Jones, R.N.; Hernández, E.; Rodriguez-Noriega, E.; Sanchez, A.; Carrillo, B.; Esparza-Ahumada, S.; Silva-Sanchez, J. Metallo-beta-lactamase gene bla(IMP-15) in a class 1 integron, In95, from Pseudomonas aeruginosa clinical isolates from a hospital in Mexico (2008), Antimicrob. Agents Chemother., 52, 2943-2946.
[Li 2008] Li, H.; Toleman, M.A.; Bennett, P.M.; Jones, R.N.; Walsh, T.R. Complete Sequence of p07-406, a 24,179-base-pair plasmid harboring the blaVIM-7 metallo-beta-lactamase gene in a Pseudomonas aeruginosa isolate from the United States (2008), Antimicrob. Agents Chemother., 52, 3099-3105.
[Juan 2008] Juan, C.; Beceiro, A.; Gutiérrez, O.; Albertí, S.; Garau, M.; Pérez, J.L.; Bou, G.; Oliver, A. Characterization of the new metallo-beta-lactamase VIM-13 and its integron-borne gene from a Pseudomonas aeruginosa clinical isolate in Spain (2008), Antimicrob. Agents Chemother., 52, 3589-3596.
[Takeda 2008] Takeda, S.; Nakai, T.; Ikeda, F.; Hatano, K. Overproduction of a metallo-beta-lactamase by a strong promoter causes high-level imipenem resistance in a clinical isolate of Pseudomonas aeruginosa (2008), Chemotherapy, 54, 181-187.
[Bedenic 2008] Bedenic, B.; Vranes, J.; Sviben, M.; Beader, N.; Kalenic, S. Postantibiotic and post-beta-lactamase inhibitor effect of carbapenems combined with EDTA against Pseudomonas aeruginosa strains producing VIM-metallo beta-lactamases (2008), Chemotherapy, 54, 188-193.
[Edalucci 2008] Edalucci, E.; Spinelli, R.; Dolzani, L.; Riccio, M.L.; Dubois, V.; Tonin, E.A.; Rossolini, G.M.; Lagatolla, C. Acquisition of different carbapenem resistance mechanisms by an epidemic clonal lineage of Pseudomonas aeruginosa (2008), Clin. Microbiol. Infect., 14, 88-90.
[Cardoso 2008] Cardoso, O.; Alves, A.F.; Leitao, R. Metallo-beta-lactamase VIM-2 in Pseudomonas aeruginosa isolates from a cystic fibrosis patient (2008), Int. J. Antimicrob. Agents, 31, 375-379.
[Chao 2008] Chao, Z.; Xiao-Feng, W.; Dan-Hong, S.; Jin-Ping, Y.; Nan-Shan, Z. Outbreak of Pseudomonas aeruginosa producing IMP-9-type metallo-beta-lactamase in Guangzhou, China (2008), Int. J. Antimicrob. Agents, 32, 363-365.
[Koh 2008] Koh, T.H.; Yamaguchi, K.; Ishii, Y. Characterisation of the metallo-beta-lactamase VIM-6 and its genetic support (2008), Int. J. Antimicrob. Agents, 32, 446-449.
[Dubois 2008] Dubois, V.; Arpin, C.; Dupart, V.; Scavelli, A.; Coulange, L.; Andr้, C.; Fischer, I.; Grobost, F.; Brochet, J.P.; Lagrange, I.; Dutilh, B.; Jullin, J.; Noury, P.; Larribet, G.; Quentin, C. Beta-lactam and aminoglycoside resistance rates and mechanisms among Pseudomonas aeruginosa in French general practice (community and private healthcare centres) (2008), J. Antimicrob. Chemother., 62, 316-323.
[Kim 2008] Kim, J.Y.; Park, Y.J.; Kwon, H.J.; Han, K.; Kang, M.W.; Woo, G.J. Occurrence and mechanisms of amikacin resistance and its association with beta-lactamases in Pseudomonas aeruginosa: a Korean nationwide study (2008), J. Antimicrob. Chemother., 62, 479-483.
[Picao 2008] Picao, R.C.; Andrade, S.S.; Nicoletti, A.G.; Campana, E.H.; Moraes, G.C.; Mendes, R.E.; Gales, A.C. Metallo-beta-Lactamase detection: comparative evaluation of double-disk synergy versus combined disk tests for IMP, GIM, SIM, SPM or VIM-producing isolates (2008), J. Clin. Microbiol., 46, 2028-2037.
[Tsuchimochi 2008] Tsuchimochi, N.; Takuma, T.; Shimono, N.; Nagasaki, Y.; Uchida, Y.; Harada, M. Antimicrobial susceptibility and molecular epidemiological analysis of clinical strains of Pseudomonas aeruginosa (2008), J. Infect. Chemother., 14, 99-104.
[Garcia-Saez 2008] Garcia-Saez, I.; Docquier, J.D.; Rossolini, G.M.; Dideberg, O. The three-dimensional structure of VIM-2, a Zn-beta-lactamase from Pseudomonas aeruginosa in its reduced and oxidised form (2008), J. Mol. Biol., 375, 604-611.
[David 2008] David, M.; Lemeland, J.F.; Boyer, S. Emergence of extended-spectrum beta-lactamases in Pseudomonas aeruginosa: about 24 cases at Rouen university hospital (2008), Pathol. Biol., 56, 429-434.
[Kalai Blagui 2008b] Kalai Blagui, S.; Achour, W.; Bejaoui, M.; Abdeladhim, A.; Ben Hassen, A. Detection of SHV-1 beta-lactamase in Pseudomonas aeruginosa strains by genetic methods (2008), Pathol. Biol., 57, e73-e75.
[Sharma 2008] Sharma, N.; Hu, Z.; Crowder, M.W.; Bennett, B. Conformational changes in the metallo-beta -lactamase ImiS during the catalytic reaction: An EPR spectrokinetic study of Co(II)-spin label interactions (2008), J. Am. Chem. Soc., 130, 8215-8222.
[Oguri 2014] Oguri, T.; Furuyama, T.; Okuno, T.; Ishii, Y.; Tateda, K.; Bonomo, R.A.; Shimizu-Ibuka, A. Crystal structure of Mox-1, a unique plasmid-mediated class C beta-lactamase with hydrolytic activity towards moxalactam (2014), Antimicrob. Agents Chemother., 58, 3914-3920.
[Stewart 2015] Stewart, N.K.; Smith, C.A.; Frase, H.; Black, D.J.; Vakulenko, S.B. Kinetic and structural requirements for carbapenemase activity in GES-type beta-lactamases (2015), Biochemistry, 54, 588-597.
[Yamaguchi 2015] Yamaguchi, Y.; Matsueda, S.; Matsunaga, K.; Takashio, N.; Toma-Fukai, S.; Yamagata, Y.; Shibata, N.; Wachino, J.; Shibayama, K.; Arakawa, Y.; Kurosaki, H. Crystal structure of IMP-2 metallo-beta-lactamase from Acinetobacter spp.: comparison of active-site loop structures between IMP-1 and IMP-2 (2015), Biol. Pharm. Bull., 38, 96-101.
[Papp-Wallace 2014] Papp-Wallace, K.M.; Mallo, S.; Bethel, C.R.; Taracila, M.A.; Hujer, A.M.; Fernandez, A.; Gatta, J.A.; Smith, K.M.; Xu, Y.; Page, M.G.; Desarbre, E.; Bou, G.; Bonomo, R.A. A kinetic analysis of the inhibition of FOX-4 beta-lactamase, a plasmid-mediated AmpC cephalosporinase, by monocyclic beta-lactams and carbapenems (2014), J. Antimicrob. Chemother., 69, 682-690.
[Dubee 2015] Dubee, V.; Bernut, A.; Cortes, M.; Lesne, T.; Dorchene, D.; Lefebvre, A.L.; Hugonnet, J.E.; Gutmann, L.; Mainardi, J.L.; Herrmann, J.L.; Gaillard, J.L.; Kremer, L.; Arthur, M. beta-Lactamase inhibition by avibactam in Mycobacterium abscessus (2015), J. Antimicrob. Chemother., 70, 1051-1058.
[Kristiansen 2015] Kristiansen, A.; Grgic, M.; Altermark, B.; Leiros, I. Properties and distribution of a metallo-beta-lactamase (ALI-1) from the fish pathogen Aliivibrio salmonicida LFI1238 (2015), J. Antimicrob. Chemother., 70, 766-772.
[Che 2014] Che, T.; Bethel, C.R.; Pusztai-Carey, M.; Bonomo, R.A.; Carey, P.R. The different inhibition mechanisms of OXA-1 and OXA-24 beta-lactamases are determined by the stability of active site carboxylated lysine (2014), J. Biol. Chem., 289, 6152-6164.
[Cha 2016] Cha, S.S.; An, Y.J. Crystal structure of EstSRT1, a family VIII carboxylesterase displaying hydrolytic activity toward oxyimino cephalosporins (2016), Biochem. Biophys. Res. Commun., 478, 818-824 .
[Kusada 2017] Kusada, H.; Tamaki, H.; Kamagata, Y.; Hanada, S.; Kimura, N. A novel quorum-quenching N-acylhomoserine lactone acylase from Acidovorax sp. strain MR-S7 mediates antibiotic resistance (2017), Appl. Environ. Microbiol., 83, e00080-17 .
[Rezai 2015] Rezai, M.S.; Salehifar, E.; Rafiei, A.; Langaee, T.; Rafati, M.; Shafahi, K.; Eslami, G. Characterization of multidrug resistant extended-spectrum beta-lactamase-producing Escherichia coli among uropathogens of pediatrics in north of Iran (2015), BioMed Res. Int., 2015, 309478 .
[Kumar 2018] Kumar, G.; Biswal, S.; Nathan, S.; Ghosh, A.S. Glutamate residues at positions 162 and 164 influence the beta-lactamase activity of SHV-14 obtained from Klebsiella pneumoniae (2018), FEMS Microbiol. Lett., 365, fnx259 .
[Kumar 2019] Kumar, G.; Issa, B.; Biswal, S.; Jain, D.; Bhattacharjee, A.; Ghosh, A.S. Glutamic acid at position 152 and serine at position 191 are the key residues required for the metallo-beta-lactamase activity of NDM-7 (2019), Int. J. Antimicrob. Agents, 55, 105824 .
[Gangadharappa 2019] Gangadharappa, B.S.; Sharath, R.; Revanasiddappa, P.D.; Chandramohan, V.; Balasubramaniam, M.; Vardhineni, T.P. Structural insights of metallo-beta-lactamase revealed an effective way of inhibition of enzyme by natural inhibitors (2019), J. Biomol. Struct. Dyn., 38, 3757-3771 .
[Banerjee 2019] Banerjee, A.; Bardhan, R.; Chowdhury, M.; Joardar, S.N.; Isore, D.P.; Batabyal, K.; Dey, S.; Sar, T.K.; Bandyopadhyay, S.; Dutta, T.K.; Samanta, I. Characterization of beta-lactamase and biofilm producing Enterobacteriaceae isolated from organized and backyard farm ducks (2019), Lett. Appl. Microbiol., 69, 110-115 .
[Wei 2015] Wei, D.D.; Wan, L.G.; Yu, Y.; Xu, Q.F.; Deng, Q.; Cao, X.W.; Liu, Y. Characterization of extended-spectrum beta-lactamase, carbapenemase, and plasmid quinolone determinants in Klebsiella pneumoniae isolates carrying distinct types of 16S rRNA methylase genes, and their association with mobile genetic elements (2015), Microb. Drug Resist., 21, 186-193 .
[Porres-Osante 2015] Porres-Osante, N.; Saenz, Y.; Somalo, S.; Torres, C. Characterization of beta-lactamases in faecal Enterobacteriaceae recovered from healthy humans in Spain focusing on AmpC polymorphisms (2015), Microb. Ecol., 70, 132-140 .
[Bansal 2017] Bansal, A.; Kar, D.; Pandey, S.D.; Matcha, A.; Kumar, N.G.; Nathan, S.; Ghosh, A.S. A tyrosine residue along with a glutamic acid of the omega-like loop governs the beta-lactamase activity of MSMEG_4455 in Mycobacterium smegmatis (2017), Protein J., 36, 220-227 .